Pathway figure: The blood–brain barrier (BBB).Notes: (A) The BBB is formed by endothelial cells at the level of the cerebral capillaries
Paper: Nanoparticle-based drug delivery to improve the efficacy of antiretroviral therapy in the central nervous system. Maria João Gomes, et al. Int J Nanomedicine. 2014;9:1757-1769. PMC3984056, F1
Automatic matches of the figure's words to Homo sapiens gene names (unchecked): ABCB1, MRPS7, TF

Caption: The blood–brain barrier (BBB).Notes: (A) The BBB is formed by endothelial cells at the level of the cerebral capillaries. These endothelial cells interact with perivascular elements, such as the basal lamina and closely associated astrocytic end-feet processes, perivascular neurons (represented by an interneuron here), and pericytes to form a functional BBB. (B) Cerebral endothelial cells are unique in that they form complex tight junctions (TJs) produced by the interaction of several transmembrane proteins that effectively seal the paracellular pathway. These complex molecular junctions make the brain practically inaccessible for polar molecules, unless they are transferred by transport pathways of the BBB that regulate the microenvironment of the brain. There are also adherens junctions (AJs), which stabilize cell–cell interactions in the junctional zone. In addition, the presence of intracellular and extracellular enzymes, such as monoamine oxidase (MAO), γ-glutamyl transpeptidase (γ-GT), alkaline phosphatase, peptidases, nucleotidases, and several cytochrome P450 enzymes, endow this dynamic interface with metabolic activity. Large molecules, such as antibodies, lipoproteins, proteins, and peptides can also be transferred to the central compartment by receptor-mediated transcytosis or nonspecific adsorptive-mediated transcytosis. The receptors for insulin, low-density lipoprotein (LDL), iron transferrin (Tf) and leptin are all involved in transcytosis. Reprinted by permission from Macmillan Publishers Ltd: Nat Rev Drug Discov. Cecchelli R, Berezowski V, Lundquist S, et al. Modelling of the blood-brain barrier in drug discovery and development, © 2007.Abbreviations: P-gp, P-glycoprotein; MRP, multidrug resistance-associated protein family.
